Starch metabolism (monocots)

Source: MetaCrop pathway diagram (crop plants)
Compartment: plastid

Processes:
1. D-glucose + (glucan)n-1 <=> P + glucan(n)
   catalysed by: glycogen phosphorylase (EC 2.4.1.1)
2. glucan(n) => glucan(n-2) + D-maltose
   catalysed by: beta-amylase (EC 3.2.1.2)
3. D-maltose => 2 D-glucose
   catalysed by: alpha-glucosidase (EC 3.2.1.20)
4. glucan(n) => glucan(x) + glucan(y)
   catalysed by: alpha-amylase (EC 3.2.1.1)
5. ADP-glucose + glucan(n) => ADP + (glucan)n+1
   catalysed by: starch synthase (EC 2.4.1.21)
6. branched glucan <=> linear glucan
   catalysed by: 1,4-alpha-glucan branching enzyme (EC 2.4.1.18)
7. branched glucan => linear glucan
   catalysed by: pullulanase (EC 3.2.1.41)
